Reaction: Pyruvate + 3 NAD+ <-> 3 NADH + 0.75 Succinate (SABIO-RK)
MetaNetX Reaction: MNXR172023

Also curated for: Saccharomyces cerevisiae EC -